linamarin biosynthesis

Organisms with evidence: Manihot esculenta, Lotus japonicus
Source: MetaCyc

Identifier: PWY-3022
Pathway class: Cyanogenic Glucoside Biosynthesis
Part of: superpathway of linamarin and lotaustralin biosynthesis
Expected taxonomic range: Linaceae; Euphorbiaceae; Asteraceae; Fabaceae; Papaveraceae
Expected taxonomic range: Linaceae; Euphorbiaceae; Asteraceae; Fabaceae; Papaveraceae

Steps:
1. L-valine + oxygen + a reduced [NADPH-hemoprotein reductase] => N-hydroxy-L-valine + an oxidized [NADPH-hemoprotein reductase] + H2O + H+ (EC 1.14.13.118; RXN-5063)
   enzyme: valine N-monooxygenase, gene not recorded; inhibited by tetcyclacis, dibenziodolium
   enzyme: isoleucine N-monooxygenase [Manihot esculenta], encoded by CYP79D2, CYP79D1
   enzyme: isoleucine N-monooxygenase [Lotus japonicus], encoded by CYP79D3, CYP79D4
2. N-hydroxy-L-valine + oxygen + a reduced [NADPH-hemoprotein reductase] => N,N-dihydroxy-L-valine + an oxidized [NADPH-hemoprotein reductase] + H2O (EC 1.14.13.118; RXN-5064)
   enzyme: N-hydroxy-L-valine N-monooxygenase [Manihot esculenta], encoded by CYP79D2, CYP79D1
   enzyme: N-hydroxy-L-valine N-monooxygenase [Lotus japonicus], encoded by CYP79D3, CYP79D4
3. N,N-dihydroxy-L-valine + H+ => (E)-2-methylpropanal-oxime + CO2 + H2O (RXN-5065)
   enzyme: N,N-dihydroxy-L-valine carboxy-lyase [Manihot esculenta], encoded by CYP79D2, CYP79D1
   enzyme: N,N-dihydroxy-L-valine carboxy-lyase [Lotus japonicus], encoded by CYP79D3, CYP79D4
4. (E)-2-methylpropanal-oxime => (Z)-2-methylpropanal-oxime (RXN-5066)
   enzyme: (E)-2-methylbutanal oxime monooxygenase [Manihot esculenta], encoded by CYP71E7 (Q6XQ14)
5. (Z)-2-methylpropanal-oxime => 2-methylpropanenitrile + H2O (EC 1.14.13.-; RXN-5081)
   enzyme: (E)-2-methylbutanal oxime monooxygenase [Manihot esculenta], encoded by CYP71E7 (Q6XQ14)
6. 2-methylpropanenitrile + oxygen + a reduced [NADPH-hemoprotein reductase] => 2-hydroxy-2-methylpropanenitrile + an oxidized [NADPH-hemoprotein reductase] + H2O (EC 1.14.13.-; RXN-5082)
   enzyme: 2-methylpropionitrile hydroxylase [Manihot esculenta], encoded by CYP71E7 (Q6XQ14); inhibited by D-erythrulose 4-phosphate (competitive)
7. UDP-α-D-glucose + 2-hydroxy-2-methylpropanenitrile => H+ + linamarin + UDP (EC 2.4.1.63; LINAMARIN-SYNTHASE-RXN)
   enzyme: UDP-glucose:acetone cyanohydrin β-glucosyltransferase, gene not recorded; inhibited by Mn2+

Genes (5): CYP79D2, CYP79D3, CYP79D4, CYP79D1, CYP71E7
